a 9-methyldecanoyl-[acyl-carrier protein] (cpd48557) in ModelSEED biochemistry

formula C25H46N3O9PR2S, charge 0; SMILES *[NH2+][C@@H](COP(=O)([O-])OCC(C)(C)[C@@H](O)C(=O)NCCC(=O)NCCSC(=O)CCCCCCCC(C)C)C(*)=O

MetaCyc 9-Methyldecanoyl-ACPs

Consumed in:
- NADP + a 9-methyldecanoyl-[acyl-carrier protein] <=> NADPH + H+ + a (2E)-9-methyldec-2-enoyl-[acp] (rxn57625)
- Malonyl-acyl-carrierprotein- + a 9-methyldecanoyl-[acyl-carrier protein] <=> CO2 + ACP + a 11-methyl-3-oxododecanoyl-[acp] (rxn57906)
- NAD + a 9-methyldecanoyl-[acyl-carrier protein] <=> NADH + H+ + a (2E)-9-methyldec-2-enoyl-[acp] (rxn58245)